Organism: Homo sapiens
Source: CORUM
Cell line: SHSY-5Y cells
Purification: gst pull down
Reference: PMID 15086532

Subunits (2):
- TBXA2R (thromboxane A2 receptor): Thromboxane A2 receptor
- GPRASP1 (G protein-coupled receptor associated sorting protein 1): G-protein coupled receptor-associated sorting protein 1

Complex: GPRASP1-TBXA2R complex
GPCR-associated sorting proteins (GASPs) play an important role in the post-endocytic sorting of GPCRs. They mediate the degradation or recycling pathway, and regulate cell signaling transduction and other biological processes (PMID: 32952108).
Functions: G protein-coupled receptor signaling pathway
